# Sh2b2 (SH2B adaptor protein 2)

Organism: Rattus norvegicus
Source: PhosphoSitePlus regulatory sites

Modified sites with a known effect (2):
- S588 phosphorylation: SARSRSNsTEHLLEA | function: intracellular localization | PMID 16141217
- Y618 phosphorylation: ARAVENQySFY____ | function: molecular association, regulation | protein binding: Cbl-c (induced) | PMID 11997497

Protein type: Adaptor/scaffold
UniProt: Q9Z200
